Relations of Homo sapiens OR9I1 in Comparative Toxicogenomics Database, through Pathway Commons
This database curates links between chemicals and genes. Its gene-to-gene pairs are inferred by rule, often only because both genes are linked to the same chemical, so the cited papers may not show a direct effect.

OR9I1 is affected by CGP 52608 [PMID 28238834]; aflatoxin B1 [PMID 27153756]; hydralazine [PMID 17183730]; valproic acid [PMID 17183730, 29154799].
OR9I1 is in a complex with RORA.